Curated chemical-gene interactions, Comparative Toxicogenomics Database
Organism: Rattus norvegicus

Interactions in context:
- the compound inhibits the reaction [Cyclic AMP results in increased activity of OAT protein] (PMID 2827574)

Effects on cell and tissue processes:
- [daidzein affects carbohydrate metabolic process] which results in increased abundance of the compound, in Plasma (PMID 39954026)
- [Saccharin affects carbohydrate metabolic process] which results in increased abundance of the compound metabolite, in Plasma (PMID 35588986)
- [Methomyl affects D-xylose metabolic process] which results in increased abundance of the compound, in Urine (PMID 28425351)
- Vitamin E inhibits the reaction [[Methomyl affects D-xylose metabolic process] which results in increased abundance of the compound], in Urine (PMID 28425351)
- Metformin inhibits the reaction [the compound results in increased glucose 6-phosphate metabolic process], in Liver, Hepatocytes, Cells, Cultured (PMID 31974165)
- Metformin inhibits the reaction [[the compound results in increased glucose 6-phosphate metabolic process] which results in increased abundance of Glucose-6-Phosphate], in Liver, Hepatocytes, Cells, Cultured (PMID 31974165)
- the compound results in increased glucose 6-phosphate metabolic process, in Liver, Hepatocytes, Cells, Cultured (PMID 31974165)
- [the compound results in increased glucose 6-phosphate metabolic process] which results in increased abundance of Glucose-6-Phosphate, in Liver, Hepatocytes, Cells, Cultured (PMID 31974165)

Compound: Xylitol (MeSH D014993)
